# FOXD1 (forkhead box D1)

Organism: Homo sapiens
Source: CollecTRI
Content: signed transcription factor to target gene interactions collected from curated and text-mined resources

Activated targets (2):
- PGF (placental growth factor): ExTRI, GOA, NTNU curated; PMID 13678594
- PRKAR1A (protein kinase cAMP-dependent type I regulatory subunit alpha): ExTRI, NTNU curated; PMID 11943768

Repressed targets (3):
- EFNA5 (ephrin A5): GEREDB; PMID 19450575
- FOXG1 (forkhead box G1): GEREDB; PMID 19450575
- DCN (decorin): ExTRI, NTNU curated; PMID 24284212

Targets with no sign in the literature, counted as activated by default (1):
- SERPINE1 (serpin family E member 1): ExTRI, NTNU curated; PMID 15716278
